Relations of Homo sapiens ENDOV in Comparative Toxicogenomics Database, through Pathway Commons

ENDOV is affected by (+)-catechin [PMID 24763279]; FR900359 [PMID 37730182]; N(alpha)-methyl-L-tryptophan [PMID 31054353]; aflatoxin B1 [PMID 30157460]; aristolochic acid A [PMID 33212167]; benzo[a]pyrene [PMID 27901495]; benzo[e]pyrene [PMID 30157460]; iron dichloride [PMID 35984750]; methapyrilene [PMID 30157460]; paracetamol [PMID 26690555]; silicon dioxide [PMID 25895662]; valproic acid [PMID 29154799].